MNXR203040: malate:lactate antiport

Reaction: (S)-malate [side 1] + (S)-lactate [side 2] = (S)-malate [side 2] + (S)-lactate [side 1]
Mass and charge balanced. Transport between compartments.

The same reaction in each source database:
- MetaCyc TRANS-RXN-482 (malate:lactate antiport): (S)-malate [outside] + (S)-lactate [inside] <=> (S)-malate [inside] + (S)-lactate [outside]
- Rhea 79475: (S)-lactate(in) + (S)-malate(out) = (S)-lactate(out) + (S)-malate(in)
